DBF4-dependent Cdc7 kinase complex
Organism: Drosophila melanogaster
Complex Portal accession: CPX-26439

Serine/threonine-protein kinase essential for the initiation of DNA replication during the S phase of mitosis. Associates with replication origins where it phosphorylates components of the prereplicative complex including the MCM helicase (CPX-2942). Phosphorylates the Rad9 component of the checkpoint clamp complex component (CPX-26440) in response to replication-induced DNA damage. Phosphorylation of Rad9 disrupts its interaction with replication protein A (RPA) and is dependent on checkpoint clamp complex chromatin loading

Gene Ontology: protein serine/threonine kinase activity (GO:0004674); Dbf4-dependent protein kinase complex (GO:0031431); ATP binding (GO:0005524); mitotic DNA replication checkpoint signaling (GO:0033314); nucleus (GO:0005634)

Components:
chif (Protein chiffon, UniProt Q9NK54)
Cdc7 (non-specific serine/threonine protein kinase Cdc7, UniProt Q9W3Y1)

EC: 2.7.11.1
Rhea reactions: RHEA:17989, RHEA:46608
Evidence: biological system reconstruction evidence based on inference from background scientific knowledge used in manual assertion (ECO:0005547)
References: PMID 25451925